Reaction: 43.153 ADP + 43.153 phosphate = BIOMASS + 0.0624 GMP + 0.0551 CMP + 0.01 Phosphatidylinositol (homo sapiens) + 0.033 UMP + 0.6 L-alanine + 0.564 L-leucine + 0.001 Phosphatidylglycerol (homo sapiens) + 0.143 L-histidine + 0.2881 L-asparagine + 0.003 Phosphatidylserine (homo sapiens) + 0.313 L-proline + 0.026 phosphatidylethanolamine + 0.57 L-lysine + 0.359 L-aspartate + 0.386 L-threonine + 0.416 L-valine + 0.0148 dTMP + 0.0099 dCMP + 0.538 glycine + 0.322 L-glutamine + 43.153 ATP + 0.0148 dAMP + 0.008 Sphingomyelin (homo sapiens) + 0.018 cholesterol + 0.069 phosphatidylcholine(1+) + 0.033 AMP + 0.324 L-isoleucine + 0.003 Cardiolipin + 0.0099 dGMP + 0.43 L-serine + 0.145 L-cysteine + 0.138 L-methionine + 0.377 L-arginine + 0.386 L-glutamate + 0.044 L-tryptophan + 0.219 L-phenylalanine + 0.182 L-tyrosine + 43.153 H2O
Not balanced or not checked.

The same reaction in each source database:
- BiGG: 43.153 ADP C10H12N5O10P2 + 43.153 H+ + 43.153 Phosphate = BIOMASS + 0.6 L-Alanine + 0.033 AMP C10H12N5O7P + 0.377 L-Arginine + 0.2881 L-Asparagine + 0.359 L-Aspartate + 43.153 ATP C10H12N5O13P3 + 0.0551 CMP C9H12N3O8P + 0.145 L-Cysteine + 0.0148 DAMP C10H12N5O6P + 0.0099 DCMP C9H12N3O7P + 0.0099 DGMP C10H12N5O7P + 0.0148 DTMP C10H13N2O8P + 0.322 L-Glutamine + 0.386 L-Glutamate + 0.538 Glycine + 0.0624 GMP C10H12N5O8P + 43.153 H2O H2O + 0.143 L-Histidine + 0.324 L-Isoleucine + 0.564 L-Leucine + 0.57 L-Lysine + 0.138 L-Methionine + 0.219 L-Phenylalanine + 0.313 L-Proline + 0.43 L-Serine + 0.386 L-Threonine + 0.044 L-Tryptophan + 0.182 L-Tyrosine + 0.033 UMP C9H11N2O9P + 0.416 L-Valine + 0.018 Chsterol c + 0.003 Cardiolipin (homo sapiens) + 0.01 Phosphatidylinositol (homo sapiens) + 0.069 Phosphatidylcholine (homo sapiens) + 0.026 Phosphatidylethanolamine (homo sapiens) + 0.001 Phosphatidylglycerol (homo sapiens) + 0.003 Phosphatidylserine (homo sapiens) + 0.008 Sphingomyelin (homo sapiens)

Names: Biomass mm 1 no glygln

Source identifiers: BiGG BIOMASS_mm_1_no_glygln
MetaNetX MNXR96308
